MNXR166745: reaction in the MetaNetX namespace

Reaction: reduced [NADPH--hemoprotein reductase] + 9beta-pimara-7,15-dien-19-al + O2 = oxidized [NADPH--hemoprotein reductase] + 9beta-pimara-7,15-dien-19-oate + H2O
Not balanced or not checked.
Compounds:
- reduced [NADPH--hemoprotein reductase] (MNXM1090405; rheaG:11964)
- 9beta-pimara-7,15-dien-19-al (MNXM2959; chebi:63658), C20H30O, charge 0, SMILES C=C[C@]1(C)CC[C@@H]2C(=CC[C@@H]3[C@]2(C)CCC[C@]3(C)C=O)C1
- O2 (MNXM735438; chebi:15379), O2, charge 0, SMILES O=O
- oxidized [NADPH--hemoprotein reductase] (MNXM1090406; rheaG:11965)
- 9beta-pimara-7,15-dien-19-oate (MNXM2960; chebi:63659), C20H29O2, charge -1, SMILES C=C[C@]1(C)CC[C@@H]2C(=CC[C@@H]3[C@]2(C)CCC[C@]3(C)C(=O)[O-])C1
- H2O (WATER; mnx:WATER), H2O, charge 0, SMILES [H]O[H]

The same reaction in each source database:
- Rhea 31963: 9beta-pimara-7,15-dien-19-al + reduced [NADPH--hemoprotein reductase] + O2 = 9beta-pimara-7,15-dien-19-oate + oxidized [NADPH--hemoprotein reductase] + H2O + 2 H(+)
